Pathway figure: Metabolic processes considered in astrocytes
Paper: Mathematical analysis of the influence of brain metabolism on the BOLD signal in Alzheimer’s disease. Felix Winter, et al. J Cereb Blood Flow Metab. 2018 Feb;38(2):304-316. PMC5951012, F2

Caption: Metabolic processes considered in astrocytes. The same metabolic reactions are considered in neurons. Nodes inside the dashed box present the pentose phosphate pathway, not considered in previous models of brain energy metabolism. In addition to the species already depicted in , the following species are shown: glucose 6-phosphate (G6P), fructose 6-phosphate (F6P), glyceraldehyde 3-phosphate (GAP), phosphoenolpyruvate (PEP), pyruvic acid (PYR), creatine (Cr), phosphocreatine (PCr), 6-phospho gluconolactone (G6L), 6-phospho lactonate (P6G), ribulose 5-phosphate (Ru5P), ribose 5-phosphate (R5P), xylulose 5-phosphate (X5P), erythrose 4-phosphate (E4P), sedoheptulose 7-phosphate (S7P), adenosin triphosphate (ATP), adenosin diphosphate (ADP), adenosine monophosphate (AMP), NAD, NADH, NADP and NADPH. The notation follows the Systems Biology Graphical Notation (SBGN).
